Organism: Mus musculus

Ligands in cell-cell communication lists:
- Apob (Apolipoprotein B-100): listed by Baccin 2020, Cain 2020, ConnectomeDB2025, LIANA mouse consensus, OmniPath ligrecextra, Skelly 2018; inferred from the human pair; secreted ligand; curators' verdict: not expressed; PMID 9763524
- Crp (C-reactive protein): listed by Baccin 2020, CellTalkDB, ConnectomeDB2025, LIANA mouse consensus, OmniPath ligrecextra, Skelly 2018; inferred from the human pair; stimulation; secreted ligand; curators' verdict: not expressed; PMID 19074514, 21821723
- Dmbt1 (Scavenger receptor cysteine-rich domain-containing protein DMBT1): listed by Cain 2020

Receptor: Olr1
Protein name: Oxidized low-density lipoprotein receptor 1